microRNA: hsa-miR-4673
Species: Mus musculus
Database: miRTarBase
Content: experimentally tested microRNA to target interactions; genes are those of the organism named

Weak evidence from HITS-CLIP聽, PMID 24038734 (4):
- Hmox1 (heme oxygenase 1)
- Samd4 (sterile alpha motif domain containing 4)
- Slc35e2 (solute carrier family 35, member E2)
- Wars1 (tryptophanyl-tRNA synthetase1)
